Transport, thylakoid lumen in Chlamydomonas reinhardtii
Subsystem of iRC1080, a genome-scale metabolic model of Chlamydomonas reinhardtii. It holds 18 reactions and 4 genes.

- Alpha-Carotene [chloroplast] ⇌ Alpha-Carotene [thylakoid]. Alpha-carotene transport, no gene assigned. MetaNetX MNXR95214.
- Beta-Carotene [thylakoid] ⇌ Beta-Carotene [chloroplast]. Beta carotene transport (Thylakoid Lumen), no gene assigned. MetaNetX MNXR96450.
- Chlorophyll a [chloroplast] ⇌ Chlorophyll a [thylakoid]. Chlorophyll a transport, lumen, no gene assigned. MetaNetX MNXR96677.
- Chlorophyllide b [chloroplast] ⇌ Chlorophyllide b [thylakoid]. Chlorophyllide b transport, lumen, no gene assigned. MetaNetX MNXR96684.
- Gamma-Carotene [chloroplast] ⇌ Gamma-Carotene [thylakoid]. Gamma-carotene transport, no gene assigned. MetaNetX MNXR100062.
- Geranylgeranyl diphosphate C20H33O7P2 [chloroplast] ⇌ Geranylgeranyl diphosphate C20H33O7P2 [thylakoid]. Geranylgeranyl diphosphate transport via diffusion, thylakoid lumen, no gene assigned. MetaNetX MNXR100112.
- Oxidized glutathione [chloroplast] ⇌ Oxidized glutathione [thylakoid]. Oxidized glutathione transport via diffusion, lumen, no gene assigned. MetaNetX MNXR100443.
- Reduced glutathione [chloroplast] ⇌ Reduced glutathione [thylakoid]. Reduced glutathione transport via diffusion, lumen, no gene assigned. MetaNetX MNXR100449.
- H2O [thylakoid] ⇌ H2O [chloroplast]. H2O transport by passive diffusion, Thylakoid Lumen, encoded by CRv4_Au5_s12_g4049_t1 or CRv4_Au5_s17_g7269_t1. Rhea 29668, 29669; MetaNetX MNXR98641.
- H+ [chloroplast] ⇌ H+ [thylakoid]. Proton transport via diffusion, thylakoid lumen, no gene assigned. Rhea 34980, 34981; MetaNetX MNXR100765.
- Magnesium [chloroplast] ⇌ Magnesium [thylakoid]. Divalent cation (Mg2+) transport system, thylakoid, encoded by CRv4_Au5_s13_g4356_t1. Rhea 29827, 29828; MetaNetX MNXR101507.
- NADPH [chloroplast] ⇌ NADPH [thylakoid]. NADPH transport  by free diffusion, Thylakoid Lumen, no gene assigned. MetaNetX MNXR101894.
- NADP+ [chloroplast] ⇌ NADP+ [thylakoid]. NADP transport  by free diffusion, Thylakoid Lumen, no gene assigned. MetaNetX MNXR101896.
- O2 [chloroplast] ⇌ O2 [thylakoid]. O2 transport (diffusion), Thylakoid Lumen, no gene assigned. MetaNetX MNXR102090.
- Phytyl diphosphate [chloroplast] ⇌ Phytyl diphosphate [thylakoid]. Isopentenyl diphosphate transport via diffusion, thylakoid lumen, no gene assigned. MetaNetX MNXR102434.
- Diphosphate [chloroplast] ⇌ Diphosphate [thylakoid]. Diphosphate transport via diffusion, thylakoid lumen, no gene assigned. MetaNetX MNXR103112.
- ATP [chloroplast] + Chlorophyllide a [thylakoid] + H2O [chloroplast] → ADP [chloroplast] + Chlorophyllide a [chloroplast] + H+ [chloroplast] + Phosphate [chloroplast]. Chlorophyllide a transport via ABC system, thylakoid lumen, encoded by CRv4_Au5_s4_g11849_t1. MetaNetX MNXR96680.
- ATP [chloroplast] + Chlorophyllide a [chloroplast] + H2O [chloroplast] → ADP [chloroplast] + Chlorophyllide a [thylakoid] + H+ [chloroplast] + Phosphate [chloroplast]. Chlorophyllide a transport via ABC system, thylakoid lumen, encoded by CRv4_Au5_s4_g11849_t1. MetaNetX MNXR96681.